Reaction class: C1x-C1y:*-O1a:C1x+C1z-C1x+C1z; C1x-C1y:*-O7x:C1y+C2x-C1y+C2x; O6a-O7x:*-C1y:C6a-C7x
KEGG reaction class RC02838 (atom-type changes at the reaction centre, the different atoms and the matched atoms)

Substrate-product pairs:
  3beta-Hydroxy-9beta-pimara-7,15-diene-19,6beta-olide / 9beta-Pimara-7,15-dien-19-oate

Reactions:
  9beta-Pimara-7,15-dien-19-oate <=> 3beta-Hydroxy-9beta-pimara-7,15-diene-19,6beta-olide (R09118)

Pathways:
  Diterpenoid biosynthesis (rn00904)
  Biosynthesis of secondary metabolites (rn01110)
